Pathway figure: Fundamental c-di-GMP pathway
Paper: Get the Message Out: Cyclic-Di-GMP Regulates Multiple Levels of Flagellum-Based Motility . Alan J. Wolfe, et al. J Bacteriol. 2008 Jan;190(2):463-475. PMC2223684, F2
Text mining of the figure suggests these Homo sapiens genes: PDE10A, SSPN, SNTA1, SGCE, DMD, DAG1, UTRN, SGCD, PDE3B, PDE7A, SGCZ, DTNB, SNTG1, PDE7B, NOS1, SNTB1, PDE3A, SNTG2, PDE8B, PDE4A, PDE4D, PDE6B, PDE4B, PDE11A, SGCB, PDE1A, PDE6C, SGCA, DTNA, PDE1B, PDE6A, PDE1C, PDE4C, PDE9A, PDE2A, PDE8A

Caption: Fundamental c-di-GMP pathway. A DGC containing the conserved GGDEF domain catalyzes the synthesis of c-di-GMP from two GTP molecules with the release of pyrophosphate (PPi). A PDE containing the conserved EAL or HD-GYP domain catalyzes the degradation of c-di-GMP to linear diguanylate (l-di-GMP). Together, these two catalytic activities set the steady-state level of c-di-GMP, which can bind to a protein with the conserved PilZ or PelD domain or another as-yet-unidentified domain (X) ().
